Reaction: L-Aspartate + Phenylpyruvate <-> L-Phenylalanine + Oxaloacetate (SABIO-RK)
KEGG Reaction: R00695
MetaNetX Reaction: MNXR125757
Rhea Reaction: 14100
MetaCyc Reaction: 2.6.1.70-RXN

Bacillus brevis: aromatic-amino-acid transaminase (EC 2.6.1.57). Source: Purification and properties of the aromatic amino acid aminotransferase from gramicidin S-producing Bacillus brevis (PMID 2440856).
  - Oxaloacetate + L-Phenylalanine => Phenylpyruvate + L-Aspartate; pH 8; concentration(L-Phenylalanine) 0.05 M, Km(Oxaloacetate) 0.0051 M, Vmax 0.0001667 katal g^-1